MNXR204609: reaction in the MetaNetX namespace

Reaction: dihomo-gamma-linolenyl carnitine [side 1] = dihomo-gamma-linolenyl carnitine [side 2]
Mass and charge balanced. Transport between compartments.

The same reaction in each source database:
- VMH DLNLCGCRNt: dihomo-gamma-linolenyl carnitine [cytosol] => dihomo-gamma-linolenyl carnitine [mitochondrion]
